Reaction: alpha-D-glucose 6-phosphate (MNXM1105855) = beta-D-glucose 6-phosphate (MNXM1105856)
Mass and charge balanced.
Compounds:
- alpha-D-glucose 6-phosphate (MNXM1105855; chebi:58225), C6H11O9P, charge -2, SMILES O=P([O-])([O-])OC[C@H]1O[C@H](O)[C@H](O)[C@@H](O)[C@@H]1O
- beta-D-glucose 6-phosphate (MNXM1105856; chebi:58247), C6H11O9P, charge -2, SMILES O=P([O-])([O-])OC[C@H]1O[C@@H](O)[C@H](O)[C@@H](O)[C@@H]1O

The same reaction in each source database:
- BiGG: Beta D glucose 6 phosphate C6H11O9P = Alpha-D-glucose 6 phosphate
- KEGG: alpha-D-Glucose 6-phosphate <=> beta-D-Glucose 6-phosphate
- MetaCyc: alpha-D-glucose 6-phosphate <=> beta-D-glucose 6-phosphate
- Rhea: alpha-D-glucose 6-phosphate = beta-D-glucose 6-phosphate
- SABIO-RK: alpha-D-Glucose 6-phosphate = beta-D-Glucose 6-phosphate
- ModelSEED: alpha-D-Glucose 6-phosphate = beta-D-Glucose 6-phosphate

Names: Glucose-6-phosphate isomerase; Glucose-6-phosphate isomerase, chloroplast; Glucose-6-phosphateisomerase,glycosome; alpha-D-glucose 6-phosphate ketol-isomerase; glucose-6-phosphate isomerase, putative; R_R02739_p; glucose-6-phosphate 1-epimerase; glucose-6-phosphate isomerase
EC numbers: 5.1.3.15 (glucose-6-phosphate 1-epimerase); 5.3.1.9 (glucose-6-phosphate isomerase)
Source identifiers: BiGG G6PI_1, BiGG G6PIh, BiGG PGI3, KEGG R02739, MetaCyc GLUCOSE-6-PHOSPHATE-1-EPIMERASE-RXN, Rhea 16249, SABIO-RK 13, ModelSEED rxn31240
MetaNetX MNXR153713
